Conserved biotin biosynthetic pathway
Investigation of (S)-(−)-acidomycin: A selective antimycobacterial natural product that inhibits biotin synthase. Matthew R. Bockman, et al. ACS Infect Dis. ;5(4):598-617. PMC6724193, F1

The conserved biotin biosynthetic pathway. Briefly, pimeloyl-ACP (1) is converted to 7-keto-8-aminopelargonic acid (KAPA, 2) by BioF (KAPA synthetase). Transamination by BioA (DAPA synthetase) converts 2 to 7,8-diaminopelargonic acid (DAPA, 3), followed by insertion of a carbonyl by BioD (dethiobiotin synthetase) gives rise to dethiobiotin (DTB, 4). Finally, BioB (biotin synthase) is responsible for the conversion of 4 to biotin (5). The biological fate of biotin (5) is being ligated onto biotin-dependent proteins (such as acyl-CoA carboxylases, ACCs) by BirA (biotin protein ligase, BPL) affording the catalytically active biotinylated holo-ACC (6).

Automatic matches of the figure's words to Mus musculus gene names (unchecked): Ps, oh, ap, Acc
